# ICOSLG (inducible T cell costimulator ligand)

Organism: Homo sapiens
Source: PhosphoSitePlus regulatory sites

Modified sites with a known effect (1):
- S285 phosphorylation: RDRCLQHsYAGAWAV | function: phosphorylation | process: signaling pathway regulation | note: S285 is required for PKC substrate (serine) phosphorylation of ICOSL phosphorylation of proteins recruited to ICOSL,  upstream arginine residues in the poximal ICOSL cytoplasmic tail are required to promote cytokine secretion | PMID 24837102

Protein type: Membrane protein, integral
UniProt: O75144
